Organism: Desulfovibrio vulgaris str. Miyazaki F
Source: RegPrecise 3
Regulator type: Transcription factor
Regulation mode: activator
Size: 11 genes in 2 operons
Method: comparative genomics reconstruction; positions are relative to the first gene's start codon

Regulated operons:
Operon nifH-DvMF_2614-DvMF_2615-nifD-nifK-DvMF_2618-DvMF_2619-nifE-nifN-nifB
  Sites: CAACGCATTTGTCG at -230 (score 4.2); CGACAAAATGGTCG at -212 (score 4.6)
  nifH (DvMF_2613): Nitrogenase (molybdenum-iron) reductase and maturation protein NifH
  DvMF_2614: nitrogen regulatory protein P-II
  DvMF_2615: nitrogen regulatory protein P-II
  nifD (DvMF_2616): Nitrogenase (molybdenum-iron) alpha chain (EC 1.18.6.1)
  nifK (DvMF_2617): Nitrogenase (molybdenum-iron) beta chain (EC 1.18.6.1)
  DvMF_2618: Dinitrogenase iron-molybdenum cofactor biosynthesis protein
  DvMF_2619: ferredoxin, 2fe-2s
  nifE (DvMF_2620): Nitrogenase FeMo-cofactor scaffold and assembly protein NifE
  nifN (DvMF_2621): Nitrogenase FeMo-cofactor scaffold and assembly protein NifN
  nifB (DvMF_2622): Nitrogenase FeMo-cofactor synthesis FeS core scaffold and assembly protein NifB
Operon nifV
  Sites: CGACCATTTTGTCG at -406 (score 4.6); CGACAAATGCGTTG at -388 (score 3.9)
  nifV (DvMF_2612): pyruvate carboxyltransferase

Regulon: DVUA0143 regulon
Biological process: Nitrogen fixation
Regulator family: Fis
Regulator locus tag: DvMF_2528
Regulog: DVUA0143 - Desulfovibrionales
